Defective DPM1 causes CDG-1e

Organism: Homo sapiens
Source: Reactome R-HSA-4717374

Part of: Diseases associated with glycosylation precursor biosynthesis

Dolichyl-phosphate mannosyltransferase (DPM), a heterotrimeric protein embedded in the endoplasmic reticulum membrane, mediates the transfer of mannose (from cytosolic GDP-mannose) to dolichyl phosphate (DOLP) to form dolichyl-phosphate-mannose (DOLPman). The first subunit of the heterotrimer (DPM1) appears to be the actual catalyst, and the other two subunits (DPM2 and 3) appear to stabilise it (Maeda et al. 2000). Defects in DPM1 can cause congenital disorder of glycosylation 1e (DPM1-CDG, CDG-1e; MIM:608799), a multisystem disorder caused by a defect in glycoprotein biosynthesis and characterised by under-glycosylated serum glycoproteins (Kim et al. 2000, Imbach et al. 2000, Garcia-Silva et al. 2004).
References, PMID: 15669674, 10642602, 10835346, 10642597

Steps:

Reaction 1: Defective DPM1 does not transfer mannose to DOLP to form DOLPman
Dolichyl-phosphate mannosyltransferase (DPM), a heterotrimeric protein embedded in the endoplasmic reticulum membrane, mediates the transfer of mannose (from cytosolic GDP-mannose) to dolichyl phosphate (DOLP), to form dolichyl-phosphate-mannose (DOLPman). The first subunit of the heterotrimer (DPM1) appears to be the actual catalyst, and the other two subunits (DPM2 and 3) appear to stabilise it (Maeda et al. 2000). Defects in DPM1 can cause congenital disorder of glycosylation 1e (DPM1-CDG, CDG-1e; MIM:608799), a multisystem disorder caused by a defect in glycoprotein biosynthesis and characterised by under-glycosylated serum glycoproteins (Kim et al. 2000, Imbach et al. 2000, Garcia-Silva et al. 2004). Frameshift mutations that can cause DPM1-CDG are G111Lfs*45, Q210Rfs*4 as well as the point mutation R92G (Kim et al. 2000, Imbach et al. 2000).
Failed reaction: it does not take place, and no products form. Normal inputs: GDP-Man [cytosol] + DOLDP [cytoplasmic side of endoplasmic reticulum membrane]
Defective catalyst: DPM1 mutants:DPM2:DPM3 [endoplasmic reticulum membrane], lacking its normal dolichyl-phosphate beta-D-mannosyltransferase activity (EC 2.4.1.83)
Where:
  GDP-Man = GDP-alpha-D-mannose(2-)
  DOLDP = dolichyl diphosphate(3-)
  DPM1 mutants:DPM2:DPM3 = complex of DPM1 mutants, DPM3, DPM2
  DPM1 mutants = any of DPM1 G111Lfs*45, DPM1 Q210Rfs*4, DPM1 R92G
  DPM1 G111Lfs*45: with Replacement of residues 111 to 154 by LLWMLISHTIQNLFLNLLGSKRRVILILSLELATKEMEVYMAGI
  DPM1 Q210Rfs*4: with Replacement of residues 210 to 212 by RWR
References, PMID: 15669674, 10642602, 10835346, 10642597

Participating genes (3): DPM1, DPM2, DPM3